Histone deacetylase inhibition leads to Spermatocyte depletion
Key event relationship 2010, AOP-Wiki
Upstream event: Histone deacetylase inhibition
Downstream event: Spermatocyte depletion

Taxa (evidence): rat (high)
Life stages: Adult, reproductively mature (moderate)
Sex: Male (high)

Part of:
- Histone deacetylase inhibition leading to testicular atrophy (AOP 212)

Description:
Histone deacetylase inhibition triggered by histone deacetylase inhibitors such as methoxyacetic acid (MAA) leads to spermatocyte death causing spermatocyte depletion [Wade et al., 2008]. Histone deacetylase inhibition leads to an increase in histone acetylation, leading to spermatocyte apoptosis.

Weight of evidence:
MAA administration induces spermatocyte deaths, which has been revealed by section staining of the germ cell death [Wade et al., 2008].

Biological plausibility:
Histone deacetylase inhibition causes histone acetylation, which increases the gene expression of cell-cyle-related proteins, followed by spermatocyte apoptosis in testis.

Empirical evidence:
Administration of MAA in rats, a histone deacetylase inhibitor (HDI), demonstrated the emergence of TUNEL-positive spermatocytes, which indicates spermatocyte apoptosis [Wade et al., 2008]. Treatment of valproate (VPA) resulted in a decline in the sperm count [Yerby and McCoy, 1999; Kose-Ozlece et al., 2015].

Quantitative understanding:
The administration of MAA in rats induced spermatocyte depletion which was confirmed with TUNEL-staining of the germ cells [Wade et al., 2008].

Time scale:
TUNEL-positive germ cells were increased after 8, 12, and 24 hrs of MAA exposure (650 mg/kg i.p.) in the rats [Wade et al., 2008]. TUNEL-positive zygotene spermatocytes have emerged after 12 hrs of MAA exposure in the rats, which was confirmed by the section staining [Wade et al., 2008].

Taxonomic applicability:
・Histone deacetylase inhibition by histone deacetylase inhibitors caused spermatocyte death in rats. MAA treatment induced spermatocyte death in Sprague-Dawley rats (Rattus norvegicus) [Wade et al., 2008].
・VPA exposure caused a decrease in sperm count in humans (Homo sapiens) [Yerby and McCoy, 1999; Kose-Ozlece et al., 2015].

References:
Kose-Ozlece, H. et al. (2015), "Alterations in semen parameters in men wıth epilepsy treated with valproate", Iran J Neurol 14:164-167
Wade, M.G. et al. (2008), "Methoxyacetic acid-induced spermatocyte death is associated with histone hyperacetylation in rats", Biol Reprod 78:822-831
Yerby, M.S. and McCoy, G.B. (1999), "Male infertility: Possible association with valproate exposure", Epilepsia 40:520-521